CRABP2 (Homo sapiens): relations recorded in Comparative Toxicogenomics Database
Gene-to-gene relations here were derived automatically, often by joining two papers through a shared chemical. They need not mean that one gene acts on the other.

CRABP2 changes the state of CASP7 [PMID 16166294]; CASP9 [PMID 16166294].
CRABP2 controls expression of CASP9 [PMID 16166294]; TOB1 [PMID 17234770].
CRABP2 has its expression controlled by FGF2 [PMID 37664457]; INS [PMID 28628672]; NOG [PMID 27188386]; TGFB1 [PMID 30165855].
CRABP2 has its state changed by ALDH1A1 [PMID 7704533, 8493914, 11909957, 15866176, 15958702, 16919229 and 6 more]; ALDH1A2 [PMID 7704533, 8493914, 10862743, 11909957, 12547725, 15866176 and 14 more]; ALDH1A3 [PMID 7704533, 8493914, 11909957, 15866176, 15958702, 16207763 and 11 more]; CYP26A1 [PMID 15958702, 16919229, 16979656, 17387344, 18059332]; CYP26B1 [PMID 15958702, 16919229, 16979656, 17387344, 29379198]; HCAR2 [PMID 15958702, 16386710, 16919229, 16979656, 17387344]; HCAR3 [PMID 15958702, 16386710, 16919229, 16979656, 17387344]; HMOX1 [PMID 15958702, 16919229, 16979656, 17387344, 21660147]; PPARG [PMID 15958702, 16919229, 16979656, 17387344]; PTGDS [PMID 15958702, 16386710, 16919229, 16979656, 17387344]; PTGS1 [PMID 15958702, 16386710, 16919229, 16979656, 17387344]; RDH10 [PMID 15958702, 16919229, 16979656, 16982809, 17387344]; SDR16C5 [PMID 15958702, 16919229, 16979656, 17387344, 27793605].
CRABP2 is affected by (R,R,R)-alpha-tocopherol [PMID 15225641]; 17beta-estradiol [PMID 17404688, 23019147, 30165855]; 3-isobutyl-1-methyl-7H-xanthine [PMID 28628672]; 4,4'-sulfonyldiphenol [PMID 25912373, 30951980]; 5-aza-2'-deoxycytidine [PMID 23300844]; 7,12-dimethyltetraphene [PMID 21527772]; 8'-apo-beta,psi-caroten-8'-al [PMID 17034753]; 9-cis-retinoic acid [PMID 11214822, 16339527, 16946489, 17034753]; Arsenic [PMID 32525701]; Bisphenol B [PMID 34186270]; Copper [PMID 20971185, 24690739]; Delta(9)-tetrahydrocannabinol [PMID 29691375]; N(alpha)-methyl-L-tryptophan [PMID 31054353]; N-nitrosodiethylamine [PMID 21527772]; Nicotine [PMID 16949557]; Resveratrol [PMID 12002526, 15280659]; S-(1,2-dichlorovinyl)-L-cysteine [PMID 35811015]; actinomycin D [PMID 21527772]; adapalene [PMID 8396608, 9990415]; aflatoxin B1 [PMID 21527772, 22100608]; all-trans-4-oxoretinoic acid [PMID 17034753]; all-trans-4-oxoretinol [PMID 17034753]; all-trans-retinoic acid [PMID 7864861, 8396608, 9990415, 11214822, 15225641, 16038797 and 9 more]; all-trans-retinol [PMID 16793012, 17034753]; benzo[a]pyrene [PMID 27901495, 32234424].
CRABP2 is affected by bis(2-chloroethyl) sulfide [PMID 15674843, 25102026]; bisphenol A [PMID 34186270, 37567409]; bisphenol F [PMID 28628672]; butanal [PMID 26079696]; cisplatin [PMID 23300844]; cyclophosphamide [PMID 21527772]; cyclosporin A [PMID 27989131]; delta-tocopherol [PMID 15225641]; dexamethasone [PMID 28628672]; dibenz[a,h]anthracene [PMID 16269432]; disulfiram [PMID 24690739]; dorsomorphin [PMID 27188386]; etoposide [PMID 21527772]; gamma-tocopherol [PMID 15225641]; indometacin [PMID 28628672]; iron dichloride [PMID 35984750]; isotretinoin [PMID 17486130]; lipopolysaccharide [PMID 35811015]; methyl methanesulfonate [PMID 21527772]; mono(2-ethylhexyl) phthalate [PMID 36695872]; nickel sulfate [PMID 22714537]; panobinostat [PMID 26272509, 27188386]; perfluorooctanoic acid [PMID 37738295]; potassium dichromate [PMID 23718831]; progesterone [PMID 17404688].
CRABP2 is affected by propanal [PMID 26079696]; silicon dioxide [PMID 34973136]; silver molecular entity [PMID 29703973]; sodium arsenite [PMID 12016162, 28589171, 37682722]; sodium dodecyl sulfate [PMID 31734321]; sulforaphane [PMID 31838189]; sunitinib [PMID 31533062]; temozolomide [PMID 31758290]; tetrathiomolybdate(2-) [PMID 19323979]; thapsigargin [PMID 22378314]; titanium dioxide [PMID 34973136]; trichostatin A [PMID 24935251, 26272509, 27188386]; triclosan [PMID 30510588]; tunicamycin [PMID 22378314]; valproic acid [PMID 21427059, 23179753, 24383497, 24896083, 25979313, 26272509 and 2 more]; vorinostat [PMID 26272509, 27188386].